Text mining of the figure suggests these Homo sapiens genes: JUN, MAPK3, TP53, CASP3, IL2, TNF, EGF, PIK3CG, EGFR, FASLG, FGF2, KDR, VEGFA, INSR, TGFBI, KIT, FOS, RELA, CDK4
Text mining of the figure suggests these Mus musculus genes: Jun, Mapk3, Casp3, Il2, Tnf, Egf, Pik3cg, Egfr, Fgf2, Kdr, Vegfa, Insr, Tgfbi, Apk, Kit, Fos, Rela, Cdk4

Caption: Compound-target-MAPK and the PI3K-AKT pathway network. The green-colored nodes in the network represent the common targets, the blue-colored nodes represent the MAPK and PI3K-AKT pathways, and the light red-colored nodes represent the compounds of QLP. The size of the nodes in the network are determined by the degree value.
Paper: Qilin Pill Exerts Therapeutic Effect on Resection-Induced Premature Ovarian Insufficiency Rats by Inhibiting the MAPK and PI3K-AKT Signaling Pathways. Debao Li, et al. Drug Des Devel Ther. 2021;15:3331-3345. PMC8331109, F8
Pathway figure: Qilin Pill Exerts Therapeutic Effect on Resection-Induced Premature Ovarian Insufficiency Rats by Inhibiting the MAPK and PI3K-AKT Signaling Pathways
